Organism: not recorded
Copies in the complex: 4

Reactions catalysed
L-Malic acid <=> Fumaric acid + Water

Function
Converts alpha-aldose to the beta-anomer.

Enzyme or complex: Fumarate hydratase, mitochondrial (Aldose 1-epimerase, Solyc02g087800.2, UniProt K4BBT6)